# multidrug efflux pump
KEGG ortholog K18299
Symbol: mexF

[Modules]
  Multidrug resistance, efflux pump MexEF-OprN (M00641)

[Functional classification]
  KEGG Orthology (KO) > Brite Hierarchies > Protein families: signaling and cellular processes > Transporters
  KEGG Orthology (KO) > Brite Hierarchies > Protein families: signaling and cellular processes > Antimicrobial resistance genes
  Transporters > Other transporters > Electrochemical potential-driven transporters
  Antimicrobial resistance genes > Gene sets > Multipdrug resistance modules > Multidrug resistance, efflux pump MexEF-OprN

[Genes in model organisms]
  Pseudomonas aeruginosa PAO1: mexF

[Cross-references]
  COG: COG0841
  TC: 2.A.6.2.16

[References]
  Tian ZX et al. MexT modulates virulence determinants in Pseudomonas aeruginosa independent of the MexEF-OprN efflux pump. Microb Pathog 47:237-41 (2009) doi:10.1016/j.micpath.2009.08.003
  Depardieu F et al. Modes and modulations of antibiotic resistance gene expression. Clin Microbiol Rev 20:79-114 (2007) doi:10.1128/CMR.00015-06
